A KEGG ortholog group

This ortholog is Mesyanzhinovviridae exonuclease.
KEGG ortholog K27531
